Candidate Homo sapiens genes, from OCR of the figure and alias matching: RXRA

Caption: The nuclear factor-kappa b (NF-κB) and peroxisome proliferator-activated receptor gamma (PPAR-γ) signaling pathway in the intestinal inflammatory process. Modulation of NF-κB and PPAR-γ signaling pathways was demonstrated by treatment with esculetin, esculin, osthole, and isomeranzin.
Paper: Coumarin Derivatives in Inflammatory Bowel Disease. Luiz C. Di Stasi. Molecules. 2021 Jan;26(2):422. PMC7830946, F9
Pathway figure: Nuclear factor-kappa b (NFKB) and peroxisome proliferator-activated receptor gamma (PPARG) signaling pathway in the intestinal inflammatory process
